One subsystem of iCN718, a genome-scale metabolic model of Acinetobacter baumannii AYE: 1 reaction.

1. Adenosine transport in via proton symport
   Adenosine [extracellular space] + H+ [extracellular space] => Adenosine [cytosol] + H+ [cytosol]

Subsystem: ADN transport